Pathway figure: Proposed model for the role of the Rb/E2F pathway in the coordination of proliferation and differentiation during neurogenesis
Paper: The Rb/E2F Pathway Modulates Neurogenesis through Direct Regulation of the Dlx1/Dlx2 Bigene Cluster. Noël Ghanem, et al. J Neurosci. 2012 Jun 13;32(24):8219-8230. PMC6703648, Figure 7
Candidate Homo sapiens genes, from OCR of the figure and alias matching: DLX2, E2F7, DLX1

Caption: Proposed model for the role of the Rb/E2F pathway in the coordination of proliferation and differentiation during neurogenesis. I, In an uncommitted progenitor and in the absence of active Rb, high E2F levels control cell proliferation while repressing Dlx gene expression to prevent premature differentiation and depletion of the progenitor pool. When activated, Rb inhibits E2F activity to trigger cell cycle exist and simultaneously initiate differentiation of progenitor cells via the full induction of the Dlx1/Dlx2 genes. II, In Rb-null mice, the level(s) of repressor E2Fs, such as E2F7 (an Rb-independent repressor) or E2F4 along with other pocket proteins e.g., p107, are deregulated which could interfere with the transcription of key differentiation genes such as Dlx2 and Dlx1, thus impairing differentiation and migration in the developing brain.
